SPD-304
organism not stated, Comparative Toxicogenomics Database, MeSH C527814

Interactions in context:
- SPD-304 binds to and results in decreased activity of TNF protein (PMID 18095656)
